# Erv41p/Erv46p complex
Organism: Saccharomyces cerevisiae S288C
Source: CYC2008 curated catalogue

Subunits:
1. ERV41
2. ERV46

Method: Affinity Capture-Western
References: PMID 11157978